Pentose and Glucuronate Interconversions in Escherichia coli O127:H6 str. E2348/69
Subsystem of iE2348C_1286, a genome-scale metabolic model of Escherichia coli O127:H6 str. E2348/69. It holds 4 reactions and 3 genes.

1. Ribitol transport in via proton symporter (Rbtt2)
   H+ [extracellular space] + Ribitol [extracellular space] -> H+ [cytosol] + Ribitol [cytosol]
   Genes: E2348C_RS11925

2. Ribitol dehydrogenase (RBTDG), EC 1.1.1.56
   NAD+ + Ribitol <-> H+ + NADH + D-Ribulose  (cytosol)
   Genes: E2348C_RS11950

3. D-arabinitol transport in via proton symporter (ABTpp2)
   D-Arabitol [extracellular space] + H+ [extracellular space] -> D-Arabitol [cytosol] + H+ [cytosol]
   Genes: E2348C_RS11925

4. D-arabitol dehydrogenase (ABTDG), EC 1.1.1.11
   D-Arabitol + NAD+ <-> H+ + NADH + D-Xylulose  (cytosol)
   Genes: E2348C_RS11935

Genes: E2348C_RS11935, E2348C_RS11950, E2348C_RS11925